Curated chemical-gene interactions, Comparative Toxicogenomics Database
Organism: Rattus norvegicus

Interactions in context:
- [the compound co-treated with Diethylnitrosamine] results in increased expression of BAX protein (PMID 21554863)
- the compound inhibits the reaction [Diethylnitrosamine results in increased expression of BCL2L1 protein] (PMID 21554863)
- the compound promotes the reaction [Diethylnitrosamine results in increased expression of CASP3 protein] (PMID 21554863)
- the compound inhibits the reaction [Diethylnitrosamine results in increased expression of CCND1 mRNA] (PMID 21554863)
- the compound inhibits the reaction [Diethylnitrosamine results in increased expression of CCND1 protein] (PMID 21554863)
- the compound inhibits the reaction [Diethylnitrosamine results in increased expression of CSNK2B mRNA] (PMID 21554863)
- the compound inhibits the reaction [Diethylnitrosamine results in increased expression of CSNK2B protein] (PMID 21554863)
- the compound inhibits the reaction [Diethylnitrosamine affects the localization of CTNNB1 protein modified form] (PMID 21554863)
- the compound inhibits the reaction [Diethylnitrosamine results in increased expression of CTNNB1 mRNA] (PMID 21554863)
- the compound promotes the reaction [Diethylnitrosamine results in increased phosphorylation of GSK3B protein] (PMID 21554863)
- the compound inhibits the reaction [Diethylnitrosamine results in increased expression of NOS2 protein] (PMID 21554863)
- the compound inhibits the reaction [Diethylnitrosamine results in increased expression of PTGS2 mRNA] (PMID 21554863)
- the compound inhibits the reaction [Diethylnitrosamine results in increased expression of PTGS2 protein] (PMID 21554863)
- the compound inhibits the reaction [Diethylnitrosamine results in increased expression of RELA mRNA] (PMID 21554863)
- the compound inhibits the reaction [Diethylnitrosamine results in increased expression of RELA protein modified form] (PMID 21554863)
- [the compound co-treated with Diethylnitrosamine] results in increased expression of TP53 mRNA (PMID 21554863)
- [the compound co-treated with Diethylnitrosamine] results in increased expression of TP53 protein (PMID 21554863)
- the compound inhibits the reaction [Diethylnitrosamine results in increased expression of WNT3A protein] (PMID 21554863)

Compound: 5,7-dimethoxyflavone (MeSH C060298)
